MNXR172130: 1,4-beta-mannosyl-N-acetylglucosamine phosphorylase

Reaction: alpha-D-mannose 1-phosphate + D-mannose = D-mannobiose + phosphate
Mass and charge balanced.
Compounds:
- alpha-D-mannose 1-phosphate (MNXM1106057; chebi:58409), C6H11O9P, charge -2, SMILES O=P([O-])([O-])O[C@H]1O[C@H](CO)[C@@H](O)[C@H](O)[C@@H]1O
- D-mannose (MNXM1364107; chebi:4208), C6H12O6, charge 0, SMILES OC[C@H]1OC(O)[C@@H](O)[C@@H](O)[C@@H]1O
- D-mannobiose (MNXM1107294; chebi:25164), C12H22O11, charge 0, SMILES OC[C@H]1O[C@@H](O[C@H]2[C@H](O)[C@H](O)C(O)O[C@@H]2CO)[C@@H](O)[C@@H](O)[C@@H]1O
- phosphate (MNXM9; chebi:43474), HO4P, charge -2, SMILES [H]OP(=O)([O-])[O-]
EC numbers: 2.4.1.320 (1,4-beta-mannosyl-N-acetylglucosamine phosphorylase)

The same reaction in each source database:
- SABIO-RK 14235: alpha-D-Mannose 1-phosphate + D-Mannose = Phosphate + Mannobiose
